superpathway of neomycin biosynthesis

Organisms with evidence: Niallia circulans, Streptomyces fradiae, Streptomyces kanamyceticus, Streptoalloteichus tenebrarius
Source: MetaCyc
The source copy stores no step order; order and directions below are inferred from shared metabolites.

Reactions in order:
1. D-glucopyranose 6-phosphate => 2-deoxy-L-scyllo-inosose + phosphate (EC 4.2.3.124; RXN-13116)
   enzyme: 2-deoxy-scyllo-inosose synthase [Bacillus circulans], encoded by btrC (Q9S5E2); cofactors: NAD+, Co2+
   enzyme: 2-deoxy-scyllo-inosose synthase [Streptomyces fradiae], encoded by neoC (Q53U19); cofactors: NADH, Co2+
   enzyme: 2-deoxy-scyllo-inosose synthase [Streptomyces kanamyceticus], encoded by kanC (Q6L738); cofactors: NAD+, Co2+
2. L-glutamine + 2-deoxy-L-scyllo-inosose <=> 2-oxoglutaramate + 2-deoxy-scyllo-inosamine (EC 2.6.1.100; RXN-13117)
   enzyme: L-glutamine:2-deoxy-scyllo-inosose aminotransferase [Streptomyces kanamyceticus], encoded by kanB (Q6L739)
   enzyme: L-glutamine:2-deoxy-scyllo-inosose aminotransferase [Bacillus circulans], encoded by btrR (Q8G8Y2); cofactors: pyridoxal 5'-phosphate
   enzyme: L-glutamine:2-deoxy-scyllo-inosose aminotransferase [Streptomyces fradiae], encoded by neoB (Q53U20); cofactors: pyridoxal 5'-phosphate
3. 2-deoxy-scyllo-inosamine + NAD(P)+ => 3-amino-2,3-dideoxy-scyllo-inosose + NAD(P)H + H+ (EC 1.1.1.329; RXN-13118)
   enzyme: 2-deoxy-scyllo-inosamine dehydrogenase [Streptomyces fradiae], encoded by neoA (Q53U21); cofactors: Zn2+
   enzyme: 2-deoxy-scyllo-inosamine dehydrogenase [Streptomyces kanamyceticus], encoded by kanE (Q6L743)
4. L-glutamine + 3-amino-2,3-dideoxy-scyllo-inosose <=> 2-oxoglutaramate + 2-deoxystreptamine (EC 2.6.1.101; RXN-13119)
   enzyme: L-glutamine:5-amino-2,3,4-trihydroxycyclohexanone aminotransferase [Streptomyces kanamyceticus], encoded by kanB (Q6L739)
   enzyme: L-glutamine:5-amino-2,3,4-trihydroxycyclohexanone aminotransferase [Bacillus circulans], encoded by btrR (Q8G8Y2)
   enzyme: L-glutamine:5-amino-2,3,4-trihydroxycyclohexanone aminotransferase [Streptomyces fradiae], encoded by neoB (Q53U20); cofactors: pyridoxal 5'-phosphate
5. UDP-N-acetyl-α-D-glucosamine + 2-deoxystreptamine => H+ + 2'-N-acetylparomamine + UDP (EC 2.4.1.283; RXN-13122)
   enzyme: 2-deoxystreptamine N-acetyl-D-glucosaminyltransferase [Streptomyces fradiae], encoded by neoD (Q53U18)
   enzyme: 2-deoxystreptamine N-acetyl-D-glucosaminyltransferase [Bacillus circulans], encoded by btrM (Q4H4F8)
   enzyme: 2-deoxystreptamine N-acetyl-D-glucosaminyltransferase [Streptomyces kanamyceticus], encoded by kanF (Q65CC1)
6. 2'-N-acetylparomamine + H2O => paromamine + acetate (EC 3.5.1.112; RXN-13123)
   enzyme: 2'-N-acetylparomamine deacetylase [Streptomyces kanamyceticus], encoded by kanN (Q6L734)
   enzyme: 2'-N-acetylparomamine deacetylase [Bacillus circulans], encoded by btrD (Q4H4F3)
   enzyme: 2'-N-acetylparomamine deacetylase [Streptomyces fradiae], encoded by neoL (Q53U10)
7. paromamine + oxygen => 6'-dehydroparomamine + hydrogen peroxide (EC 1.1.3.43; RXN-13165)
   enzyme: paromamine 6'-oxidase [Bacillus circulans], encoded by btrQ (Q5K129)
   enzyme: paromamine 6'-oxidase [Streptoalloteichus tenebrarius], encoded by tacB (Q70IY0)
   enzyme: paromamine 6'-oxidase [Streptomyces fradiae], encoded by neoG (Q53U15); cofactors: FAD
   enzyme: paromamine 6'-oxidase [Streptomyces kanamyceticus], encoded by kanI (Q2MFV9)
8. 6'-dehydroparomamine + L-glutamate <=> neamine + 2-oxoglutarate (EC 2.6.1.93; RXN-13146)
   enzyme: glutamate--6'-dehydroparomanine aminotransferase [Streptomyces kanamyceticus], encoded by kacL (Q6L741); cofactors: pyridoxal 5'-phosphate
   enzyme: glutamate--6'-dehydroparomanine aminotransferase [Streptomyces fradiae], encoded by neoN (Q53U08); cofactors: pyridoxal 5'-phosphate
   enzyme: glutamate--6'-dehydroparomanine aminotransferase [Bacillus circulans], encoded by btrB (Q4H4F5)
9. neamine + 5-phospho-α-D-ribose 1-diphosphate => 5''-phosphoribostamycin + diphosphate (EC 2.4.2.49; RXN-13203)
   enzyme: neamine phosphoribosyltransferase [Bacillus circulans], encoded by btrL (Q4H4F7); cofactors: Mg2+
   enzyme: neamine phosphoribosyltransferase, gene not recorded
   enzyme: neamine phosphoribosyltransferase [Streptomyces fradiae], encoded by neoM (Q2MFF9)
10. 5''-phosphoribostamycin + H2O => ribostamycin + phosphate (EC 3.1.3.88; RXN-13204)
   enzyme: 5''-phosphoribostamycin phosphatase [Streptomyces fradiae], encoded by neoI (Q53U13)
   enzyme: 5''-phosphoribostamycin phosphatase [Bacillus circulans], encoded by btrP (Q4H4E4)
11. UDP-N-acetyl-α-D-glucosamine + ribostamycin => 2'''-acetyl-6'''-deamino-6'''-hydroxyneomycin C + UDP + H+ (EC 2.4.1.285; RXN-13176)
   enzyme: UDP-GlcNAc:ribostamycin N-acetylglucosaminyltransferase [Streptomyces fradiae], encoded by neoK (Q53U11); cofactors: Mg2+; inhibited by Cu2+, Zn2+
12. 2'''-acetyl-6'''-deamino-6'''-hydroxyneomycin C + H2O => 6'''-deamino-6'''-hydroxyneomycin C + acetate (EC 3.5.1.113; RXN-13177)
   enzyme: 2'''-acetyl-6'''-hydroxyneomycin C deacetylase [Streptomyces fradiae], encoded by neoL (Q53U10)
13. 6'''-deamino-6'''-hydroxyneomycin C + oxygen => 6'''-deamino-6'''-oxoneomycin C + hydrogen peroxide (EC 1.1.3.44; RXN-13174)
   enzyme: 6'''-hydroxyneomycin C 6'-oxidase [Streptomyces fradiae], encoded by neoG (Q53U15); cofactors: FAD
14. 6'''-deamino-6'''-oxoneomycin C + L-glutamate <=> neomycin C + 2-oxoglutarate (EC 2.6.1.95; RXN-13175)
   enzyme: glutamate--6'-oxoneomycin C aminotransferase [Streptomyces fradiae], encoded by neoN (Q53U08); cofactors: pyridoxal 5'-phosphate
15. neomycin C => neomycin B (EC 5.1.3.-; RXN-13205)
   no enzyme is linked to this step in the database

Genes (26): btrC, neoC, kanC, kanB, btrR, neoB, neoA, kanE, neoD, btrM, kanF, kanN, btrD, neoL, btrQ, tacB, neoG, kanI, kacL, neoN, btrB, btrL, neoM, neoI, btrP, neoK

Identifier: PWY-7021
Pathway class: Antibiotic Biosynthesis
Sub-pathways: paromamine biosynthesis I; ribostamycin biosynthesis; neomycin biosynthesis
Expected taxonomic range: Bacteria
